References for The Putative Transporter Auxiliary Factor AuxB (AuxB) Family (TC 9.B.415)

Mikkelsen, K., W. Sirisarn, O. Alharbi, M. Alharbi, H. Liu, K. Nøhr-Meldgaard, K. Mayer, M. Vestergaard, L.A. Gallagher, J.P. Derrick, A.J. McBain, J. Biboy, W. Vollmer, J.P. O''Gara, T. Grunert, H. Ingmer, and G. Xia. (2021). The Novel Membrane-Associated Auxiliary Factors AuxA and AuxB Modulate β-lactam Resistance in MRSA by stabilizing Lipoteichoic Acids. Int J Antimicrob Agents 106283. [Epub: Ahead of Print]